Ortholog: cag pathogenicity island protein 14
KEGG ortholog K12099
Symbol: cag14

Pathways:
* Epithelial cell signaling in Helicobacter pylori infection (map05120)

Modules:
* Helicobacter pylori pathogenicity signature, cagA pathogenicity island (M00564)

Functional classification:
* KEGG Orthology (KO) > Brite Hierarchies > Protein families: signaling and cellular processes > Secretion system
* Secretion system > Type IV secretion system > Cag pathogenicity island (PAI) protein

Cross-references:
* TC: 3.A.7.12.1

References:
* Kutter S et al. Protein subassemblies of the Helicobacter pylori Cag type IV secretion system revealed by localization and interaction studies. J Bacteriol 190:2161-71 (2008) doi:10.1128/JB.01341-07
* Fischer W et al. Systematic mutagenesis of the Helicobacter pylori cag pathogenicity island: essential genes for CagA translocation in host cells and induction of interleukin-8. Mol Microbiol 42:1337-48 (2001) doi:10.1046/j.1365-2958.2001.02714.x
